2-(3-estrone-N-ethyl-piperazine-methyl)tetracycline
Mus musculus, Comparative Toxicogenomics Database, MeSH C428143

2-(3-estrone-N-ethyl-piperazine-methyl)tetracycline results in increased expression of protein:
- Myc (PMID 12567859)
